catechol:oxygen 2,3-oxidoreductase (ring-opening)
KEGG reaction R05406

[Equation]
4-Chlorocatechol + Oxygen <=> 5-Chloro-2-hydroxymuconic semialdehyde

[Compounds]
* Oxygen (C00007, O2)
* 4-Chlorocatechol (C02375, C6H5ClO2)
* 5-Chloro-2-hydroxymuconic semialdehyde (C07089, C6H5ClO4)

[Substrate-product pairs]
* 4-Chlorocatechol / 5-Chloro-2-hydroxymuconic semialdehyde (RC00643)

[Pathways]
* Chlorocyclohexane and chlorobenzene degradation (map00361)
* Metabolic pathways (map01100)
* Microbial metabolism in diverse environments (map01120)

[Enzymes]
* catechol 2,3-dioxygenase (EC 1.13.11.2)

[Orthologs]
* catechol 2,3-dioxygenase (dmpB, xylE, K00446)
* catechol 2,3-dioxygenase (catE, K07104)

[Comment]
* Ref.: 1. Mol Cells 2000;10(4):475-479
